A pathway curated in 3 organisms.

Members:
- 1,2-Dihydrovomilenine reductase (EC 1.3.1.73, 1.5.1.-), 2 proteins: 17-O-acetylnorajmaline + NADP(+) = (2R)-1,2-dihydrovomilenine + NADPH + 2 H(+); (20S)-19,20-dihydrovomilenine + NADP(+) = vomilenine + NADPH + H(+)
- Acetylajmalan esterase (EC 3.1.1.80), 1 protein: 17-O-acetylajmaline + H2O = ajmaline + acetate + H(+); 17-O-acetylnorajmaline + H2O = norajmaline + acetate + H(+)
- Acetylajmalan esterase 1 (EC 3.1.1.80), 1 protein: 17-O-acetylnorajmaline + H2O = norajmaline + acetate + H(+); 17-O-acetylajmaline + H2O = ajmaline + acetate + H(+)
- Acetylajmalan esterase 2 (EC 3.1.1.80), 1 protein: 17-O-acetylnorajmaline + H2O = norajmaline + acetate + H(+); 17-O-acetylajmaline + H2O = ajmaline + acetate + H(+)
- Vinorine synthase (EC 2.3.1.160), 1 protein: 16-epivellosimine + acetyl-CoA = vinorine + CoA
- Ajmaline N-methyltransferase (EC 2.1.1.393), 1 protein: ajmaline + S-adenosyl-L-methionine = 4-methylajmaline + S-adenosyl-L-homocysteine + H(+); norajmaline + S-adenosyl-L-methionine = 4-methylnorajmaline + S-adenosyl-L-homocysteine + H(+)
- Geissoschizine synthase (EC 1.3.1.36), 1 protein: (19E)-geissoschizine + NADP(+) = 4,21-dehydrogeissoschizine + NADPH
- Norajmaline N-methyltransferase (EC 2.1.1.392), 1 protein: norajmaline + S-adenosyl-L-methionine = ajmaline + S-adenosyl-L-homocysteine + H(+); 4-methylnorajmaline + S-adenosyl-L-methionine = 4-methylajmaline + S-adenosyl-L-homocysteine + H(+)
- Polyneuridine aldehyde esterase (EC 3.1.1.78), 1 protein: polyneuridine aldehyde + H2O = 16-epivellosimine + methanol + CO2
- Sarpagan bridge enzyme 1 (EC 1.14.19.81), 1 protein: (19E)-geissoschizine + reduced [NADPH--hemoprotein reductase] + O2 = polyneuridine aldehyde + oxidized [NADPH--hemoprotein reductase] + 2 H2O + H(+); tetrahydroalstonine + A + reduced [NADPH--hemoprotein reductase] + O2 = alstonine + AH2 + oxidized [NADPH--hemoprotein reductase] + 2 H2O + H(+); ajmalicine + A + reduced [NADPH--hemoprotein reductase] + O2 = serpentine + AH2 + oxidized [NADPH--hemoprotein reductase] + 2 H2O + H(+)
- Sarpagan bridge enzyme 2 (EC 1.14.14.-), 1 protein: (19E)-geissoschizine + reduced [NADPH--hemoprotein reductase] + O2 = polyneuridine aldehyde + oxidized [NADPH--hemoprotein reductase] + 2 H2O + H(+); tetrahydroalstonine + A + reduced [NADPH--hemoprotein reductase] + O2 = alstonine + AH2 + oxidized [NADPH--hemoprotein reductase] + 2 H2O + H(+); ajmalicine + A + reduced [NADPH--hemoprotein reductase] + O2 = serpentine + AH2 + oxidized [NADPH--hemoprotein reductase] + 2 H2O + H(+)
- Strictosidine-O-beta-D-glucosidase (EC 3.2.1.105), 1 protein: 3alpha(S)-strictosidine + H2O = strictosidine aglycone + D-glucose
- Vinorine hydroxylase (EC 1.14.14.104), 1 protein: vinorine + reduced [NADPH--hemoprotein reductase] + O2 = vomilenine + oxidized [NADPH--hemoprotein reductase] + H2O + H(+); vomilenine = perakine
- Vomilenine reductase (EC 1.5.1.32), 1 protein: (2R)-1,2-dihydrovomilenine + NADP(+) = vomilenine + NADPH + H(+)
- Sarpagan bridge enzyme (EC 1.14.19.81), 1 protein: (19E)-geissoschizine + reduced [NADPH--hemoprotein reductase] + O2 = polyneuridine aldehyde + oxidized [NADPH--hemoprotein reductase] + 2 H2O + H(+); tetrahydroalstonine + A + reduced [NADPH--hemoprotein reductase] + O2 = alstonine + AH2 + oxidized [NADPH--hemoprotein reductase] + 2 H2O + H(+); ajmalicine + A + reduced [NADPH--hemoprotein reductase] + O2 = serpentine + AH2 + oxidized [NADPH--hemoprotein reductase] + 2 H2O + H(+)

Pathway: ajmaline biosynthesis (alkaloid biosynthesis).
